1-deoxy-D-xylulose 5-phosphate biosynthesis in Chlamydia trachomatis serovar A (strain ATCC VR-571B / DSM 19440 / HAR-13)

Class: Metabolic intermediate biosynthesis

Sub-pathway: 1-deoxy-D-xylulose 5-phosphate from D-glyceraldehyde 3-phosphate and pyruvate
Step 1 of 1: 1-deoxy-D-xylulose-5-phosphate synthase, gene dxs (CTA_0359), UniProt Q3KM28, EC 2.2.1.7
  D-glyceraldehyde 3-phosphate + pyruvate + H(+) = 1-deoxy-D-xylulose 5-phosphate + CO2 [RHEA:12605]
  Cofactors: Mg(2+), thiamine diphosphate
  Evidence for the pathway: by sequence model
